Enzyme: PKC
Species: Rattus norvegicus
Database: iPTMnet
Note: the organism is that of the substrates

Substrates (phosphorylation sites) (19):
- Adcy2 (adenylate cyclase 2): S490 (UniProt); S543 (UniProt); PMID 22906005
- Scn2a (sodium voltage-gated channel alpha subunit 2): S1506 (UniProt); S554 (UniProt); S573 (UniProt); S576 (UniProt); PMID 1322892
- Gap43 (growth associated protein 43): S41 (UniProt); PMID 1533624
- H3f3b (H3.3 histone B): T12 (UniProt); PMID 12560483
- Atp1a1 (ATPase Na+/K+ transporting subunit alpha 1): S16 (UniProt); S23 (UniProt); PMID 7775468
- Marcks (myristoylated alanine rich protein kinase C substrate): S152 (UniProt); S156 (UniProt); S163 (UniProt); PMID 8422248, 22673903
- Gria2 (glutamate ionotropic receptor AMPA type subunit 2): S683 (UniProt); PMID 8848293
- Pcyt1a (phosphate cytidylyltransferase 1A, choline): S315 (UniProt); S333 (UniProt); PMID 8144639
- Gria1 (glutamate ionotropic receptor AMPA type subunit 1): S710 (UniProt); S849 (UniProt); S863 (UniProt); PMID 8848293, 7877986, 18031684
- Grin1 (glutamate ionotropic receptor NMDA type subunit 1): S890 (UniProt); S897 (UniProt); PMID 15936117, 11588171
- Adcy6 (adenylate cyclase 6): S554 (UniProt); S660 (UniProt); T917 (UniProt); PMID 11877398
- Asic3 (acid sensing ion channel subunit 3): S523 (UniProt); T40 (UniProt); PMID 14976185
- Slc38a3 (solute carrier family 38, member 3): S52 (UniProt); PMID 21525297
- Nfe2l2 (NFE2 like bZIP transcription factor 2): S40 (UniProt); PMID 12198130
- Aqp4 (aquaporin 4): S180 (UniProt); PMID 19800950
- Nacc1 (nucleus accumbens associated 1): S245 (UniProt); PMID 16045493
- Snap25 (synaptosome associated protein 25): S187 (UniProt); T138 (UniProt); PMID 12459461
- Nrgn (neurogranin): S36 (UniProt); PMID 8080473
- Fxyd1 (FXYD domain-containing ion transport regulator 1): S83 (UniProt); T89 (UniProt); PMID 19339511
